Constitutive low levels of IFNB that are produced by most cell types “prime” type I IFNs producing cells for a robust type I IFNs production upon sensing “danger” signals such as cytosolic DNA and TLR ligands
Absent in Melanoma 2 proteins in SLE. Divaker Choubey, et al. Clin Immunol. ;176:42-48. PMC5346332, F1

Constitutive low levels of IFN-β that are produced by most cell types “prime” type I IFNs producing cells for a robust type I IFNs production upon sensing “danger” signals such as cytosolic DNA and TLR ligands. Left panel: The “priming” involves (i) binding of the IFN-β to a cell surface type I IFN receptor; (ii) activation of the Jak-STAT pathway; (iii) formation of the ISGF3 transcription factor that includes the STAT1, STAT2 and IRF9 proteins in the cytoplasm and translocation of ISGF3 ternary protein complex to the nucleus; and (iv) binding of the nuclear ISGF3 transcription factor to interferon-stimulated response element(s) (ISREs) that are present in type I IFN-stimulated genes (ISGs). These genes include IRF7 and STAT1. The binding activates transcription of the IRF7 and STAT1 genes, resulting in increased levels of IRF7 and STAT1 proteins. Right panel: Increased levels of IRF7 and STAT1 proteins in “primed” cells potentiate an increased production of type I IFNs and the expression of ISGs such as cGAS and STING in response to sensing cytosolic DNA by cGAS, a cytosolic DNA sensor. cGAS activates the STING-TBK1-IRF3 pathway to induce the expression of IFN-β. Similarly, toll-like receptor (TLR) ligands activate a signaling pathway that activates the IRF3 and IRF7. The IRF3 and IRF7 heterodimer induces the expression of IFN-β and IFN-α genes. Thus, “primed” cells produce higher levels of type I IFNs and activate a robust type I IFN response (express higher levels of ISGs).

Candidate Homo sapiens genes, from OCR of the figure and alias matching: IFNAR2, IFNAR1, TYK2, CGAS, STAT1, STAT2, IRF3, TBK1, IRF7
Candidate Mus musculus genes, from OCR of the figure and alias matching: Ifnar2, Ifnar1, Tyk2, Cgas, Stat1, Stat2, Ifna, Irf3, Tbk1, Irf9, Irf7
